A biochemical reaction

Equation
UDP-glucose + (20S)-Ginsenoside Rh2 <=> UDP + Ginsenoside Rg3

Compounds
  UDP (C00015, C9H14N2O12P2)
  UDP-glucose (C00029, C15H24N2O17P2)
  Ginsenoside Rg3 (C20778, C42H72O13)
  (20S)-Ginsenoside Rh2 (C22128, C36H62O8)

Substrate-product pairs
  Ginsenoside Rg3 / (20S)-Ginsenoside Rh2 (RC00049)

Pathways
  Biosynthesis of various plant secondary metabolites (map00999)
  Biosynthesis of secondary metabolites (map01110)

The reaction described above: UDP-alpha-D-glucose:3-O-glucosyl-protopanaxadiol-type ginsenoside 2''-O-glucosyltransferase
KEGG reaction R12385

Enzymes
  protopanaxadiol-type ginsenoside-3-O-glucoside 2''-O-glucosyltransferase (EC 2.4.1.365)

Orthologs
  protopanaxadiol-type ginsenoside-3-O-glucoside 2''-O-glucosyltransferase (UGT94Q2, K23522)
